KDM2A (lysine (K)-specific demethylase 2A)
Signalling relations curated in SPIKE. Organism: Homo sapiens.

- Upstream: ATM regulates (effect not stated) KDM2A by phosphorylation [Matsuoka 2007, PMID 17525332]
- Downstream: KDM2A activates (+) the regulation of H3K36-unmet by H3K36-met by demethylation, acting on H3K36-met [Tsukada 2006, PMID 16362057]
- Interacts with: BCL6 (Y2H) [PMID 17145710]; ZNF512B (Y2H) [PMID 15231748]; FOS (Y2H) [PMID 20936779]; SMAD7 (Y2H) [PMID 15231748]; SMAD3 (Y2H) [PMID 15231748]; SKP1 (Y2H) [PMID 15070733, 17145710]